desmosterol (Homo sapiens): relations recorded in Comparative Toxicogenomics Database

desmosterol is used to produce cholesterol [PMID 6833883, 11111101, 11519011, 17015489, 17984220, 18216769 and 2 more].